Renbp (MGI:MGI:105940)
GO-CAM causal activity model. Organism: Mus musculus.

Annotated activities:
- Renbp has N-acylglucosamine 2-epimerase activity [mutant phenotype: PMID 10809771]
- Renbp acts causally upstream of or within N-acetylneuraminate catabolic process [mutant phenotype: PMID 10809771]